6-anilino-5,8-quinolinedione
Rattus norvegicus, Comparative Toxicogenomics Database, MeSH C041715

6-anilino-5,8-quinolinedione results in increased expression of protein:
- Hsp90ab1 (PMID 10617604)

Interactions in context:
- 6-anilino-5,8-quinolinedione results in increased expression of and results in increased secretion of HSP90AA1 protein (PMID 10617604)

Effects on cell and tissue processes:
- 1,2-Dihydroxybenzene-3,5-Disulfonic Acid Disodium Salt inhibits the reaction [6-anilino-5,8-quinolinedione results in increased detection of oxidative stress], in Muscle, Smooth, Vascular, Cells, Cultured (PMID 10617604)
- 6-anilino-5,8-quinolinedione results in increased detection of oxidative stress, in Muscle, Smooth, Vascular, Cells, Cultured (PMID 10617604)
